MNXR166665: reaction in the MetaNetX namespace

Reaction: acetyl-CoA (MNXM1104266) + beta-D-glucose (MNXM1364060) = 6-O-acetyl-beta-D-glucose (MNXM722855) + CoA (MNXM727276)
Mass and charge balanced.
Compounds:
- acetyl-CoA (MNXM1104266; chebi:57288), C23H34N7O17P3S, charge -4, SMILES CC(=O)SCCNC(=O)CCNC(=O)[C@H](O)C(C)(C)COP(=O)([O-])OP(=O)([O-])OC[C@H]1O[C@@H](N2C=NC3=C2N=CN=C3N)[C@H](O)[C@@H]1OP(=O)([O-])[O-]
- beta-D-glucose (MNXM1364060; chebi:15903), C6H12O6, charge 0, SMILES OC[C@H]1O[C@@H](O)[C@H](O)[C@@H](O)[C@@H]1O
- 6-O-acetyl-beta-D-glucose (MNXM722855; chebi:62111), C8H14O7, charge 0, SMILES CC(=O)OC[C@H]1O[C@@H](O)[C@H](O)[C@@H](O)[C@@H]1O
- CoA (MNXM727276; chebi:57287), C21H32N7O16P3S, charge -4, SMILES CC(C)(COP(=O)([O-])OP(=O)([O-])OC[C@H]1O[C@@H](N2C=NC3=C2N=CN=C3N)[C@H](O)[C@@H]1OP(=O)([O-])[O-])[C@@H](O)C(=O)NCCC(=O)NCCS

The same reaction in each source database:
- Rhea 30551: beta-D-glucose + acetyl-CoA = 6-O-acetyl-beta-D-glucose + CoA
